Biological Significance of Long noncoding RNAs Dysregulation and their Mechanism of Regulating Signaling Pathways in Cervical Cancer
The Biological Significance of Long noncoding RNAs Dysregulation and their Mechanism of Regulating Signaling Pathways in Cervical Cancer. Maryame Lamsisi, et al. Int J Mol Cell Med. 2021 Spring;10(2):75-101. PMC8496250, F1

Regulation of the Wnt/β-catenin signaling pathway and MAPK pathway by lncRNAs and the crosstalk between the pathways. DANCR recruit FRAT1 and FRAT2 to negatively regulate GSK-3, which inhibits the accumulation of β-catenin and its translocation to the nucleus. LncRNA GHET positively regulates PI3K/AKT/mTOR pathway, which in turn targets GSK-3 and regulates Wnt/β-catenin pathway

Candidate Homo sapiens genes, from OCR of the figure and alias matching: FRAT1, FRAT2, DANCR, APC, CCND1, CTNNB1, MTOR
